Curated chemical-gene interactions, Comparative Toxicogenomics Database
Organism: Leuciscus idus

The compound results in decreased activity of protein:
- ACHE, BCHE (PMID 11246494)

Compound: Dichlorvos (MeSH D004006)
